Pathway figure: Human liver stem cell-derived extracellular vesicles enhance cancer stem cell sensitivity to tyrosine kinase inhibitors through Akt/mTOR/PTEN combined modulation
Paper: Human liver stem cell-derived extracellular vesicles enhance cancer stem cell sensitivity to tyrosine kinase inhibitors through Akt/mTOR/PTEN combined modulation. Valentina Fonsato, et al. Oncotarget. 2018 Nov 16;9(90):36151-36165. PMC6281417, F7
Possible Homo sapiens genes, matched automatically to the figure's text: PTEN, MTOR, TK2

Caption: Schematic representation of the inhibitory effect of HLSC-EVs and of TKIs alone or in combination on PI3K pathway and Erk. In particular, the co-administration of HLSC-EVs/TKIs exerted a synergistic effect (orange bars) on the inhibition of Akt and mTOR pathways and on pPTEN. HLSC-EVs alone (red bars) showed an inhibitory effect on Akt, mTOR pathways and on transcription factor Creb. Sunitinib or Sorafenib alone (yellow bars) inhibit RAS and mTOR pathways.
